H2 exchange in an organism that the file does not name
Subsystem of OptFlux repository model iAK692, a genome-scale metabolic model of an organism that the file does not name. It holds 2 reactions.

reaction | equation | compartment | EC | gene rule | PMID
H2tex: Hydrogen transport via diffusion (extracellular to periplasm) | H2 [cytosol] <=> H2 [extra_organism] | several | - | - | - Closed in the default model.
Boundary reactions, extra_organism, closed by default: H2.